Organism: Homo sapiens

Regulation collected from pathway and interaction resources:
- Binding partners, no direction known: ALAS1 [InnateDB, IntAct; PMID 25416956, 21516116]; ASCC2 [HPRD, SPIKE; PMID 16169070]; CHCHD2 [HINT, HuRI, IntAct; PMID 27499296, 33961781, 32296183]; CPE [HPRD, SPIKE; PMID 16169070]; PCNA [HPRD, Lit-BM-17, SPIKE; PMID 12522211, 16189514]; POLD2 [HPRD, SPIKE; PMID 12522211, 16189514]; POLN [Lit-BM-17, SPIKE; PMID 20554254]; SELENBP1 [HPRD, SPIKE; PMID 16169070]

Intercellular roles and location: intracellular

Target: POLDIP2
Identifier: Q9Y2S7
Protein name: Polymerase delta-interacting protein 2